Ortholog: HCLS1-binding protein 3
KEGG ortholog K24094
Symbol: HS1BP3

Genes in model organisms:
- Homo sapiens (human): HS1BP3
- Rattus norvegicus (rat): Hs1bp3
